EC 1.8.1.9, thioredoxin-disulfide reductase (SABIO-RK enzyme)
Other names: thioredoxin:NADP+ oxidoreductase; NADP-thioredoxin reductase; NADPH-thioredoxin reductase; thioredoxin reductase (NADPH); NADPH2:oxidized thioredoxin oxidoreductase
Class: Oxidoreductases > Acting on a sulfur group of donors > With NAD(+) or NADP(+) as acceptor

Reactions measured:
- NADP+ + Reduced thioredoxin <-> H+ + NADPH + Oxidized thioredoxin
- H+ + NADPH + 1,4-Benzoquinone <-> NADP+ + Hydroquinone
- H+ + NADPH + Menadione <-> NADP+ + Menadiol
- NADPH + Methyl-1,4-benzoquinone <-> NADP+ + Methylhydroquinone
- H+ + NADPH + Dithionitrobenzoic acid <-> NADP+ + 2 3-Carboxyl-4-nitrothiophenolate
- H+ + NADPH + Methyl methanethiolsulfonate <-> NADP+ + Reduced methyl methanethiolsulfonate
- 2 H+ + 2 NADPH + 2,3-Dichloro-1,4-naphthoquinone <-> 2 NADP+ + Dichloro-hydronaphthoquinone
- 2 H+ + 2 NADPH + 2,5-Diaziridinyl-1,4-benzoquinone <-> 2 NADP+ + 2,5-Diaziridinyl-hydroquinone
- 2 H+ + 2 NADPH + 2,5-Dimethyl-3,6-diaziridinyl-1,4-benzoquinone <-> 2 NADP+ + 2,5-Dimethyl-3,6-diaziridinyl-hydroquinone
- 2 H+ + 2 NADPH + 2,5-Diaziridinyl-3-(hydroxymethyl)-6-methyl-1,4-benzoquinone <-> 2 NADP+ + 2,5-Diaziridinyl-3-(hydroxymethyl)-6-methyl-hydroquinone
- 2 H+ + 2 NADPH + 2-Hydroxy-1,4-naphthoquinone <-> 2 NADP+ + 2-Hydroxy-hydronaphthoquinone
- H+ + NADPH + 5-Hydroxy-1,4-naphthoquinone <-> NADP+ + 1,4,5-Naphthalenetriol
- 2 H+ + 2 NADPH + 2-Methyl-3-glutathionyl-5-hydroxy-1,4-naphthoquinone <-> 2 NADP+ + 2-Methyl-3-glutathionyl-5-hydroxy-hydronaphthoquinone
- 2 H+ + 2 NADPH + 9,10-Phenanthroquinone <-> 2 NADP+ + trans-9(S),10(S)-Dihydrodiolphenanthrene
- 2 H+ + 2 NADPH + Duroquinone <-> 2 NADP+ + Tetramethyl-hydroquinone
- 2 H+ + 2 NADPH + 2,5-Dimethyl-1,4-benzoquinone <-> 2 NADP+ + 2,5-Dichlorohydroquinone
- 2 H+ + 2 NADPH + Naphthazarin <-> 2 NADP+ + 5,8-Dihydroxy-hydronaphthoquinone
- 2 H+ + 2 NADPH + 1,4-Naphthoquinone <-> 2 NADP+ + Hydronaphthoquinone
- 2 H+ + 2 NADPH + 2-Methyl-5-hydroxy-1,4-naphthoquinone <-> 2 NADP+ + 2-Methyl-5-hydroxy-hydronaphthoquinone
- H+ + NADPH + Oxidized glutaredoxin <-> NADP+ + Reduced glutaredoxin
- H+ + NADPH + 5,5'-Dithiobis(2-nitrobenzoic acid) <-> NADP+ + 2 2-Nitro-5-thiobenzoic acid
- H+ + NADPH + Hydroxyethyl disulfide <-> NADP+ + 2 2-Mercaptoethanol
- NADH + H+ + 5,5'-Dithiobis(2-nitrobenzoic acid) <-> NAD+ + 2 2-Nitro-5-thiobenzoic acid
- Reduced thioredoxin + Insulin <-> Oxidized thioredoxin + Insulin dithiol
- NADH + H+ + Oxidized thioredoxin <-> NAD+ + Reduced thioredoxin